Bcl3: innate immunity interactions
Curated in InnateDB. Organism: Mus musculus.

- Bcl3 physically associates with Nfkb1 (physical association). pull down, epithelial cell, embryonic kidney cell line, PMID 24459141